Possible Homo sapiens genes, matched automatically to the figure's text: NFKB1, RELA, RELB, REL, NFKB2, GABPA, NFE2L2, TNFRSF1A, TNFRSF1B, TNFRSF10A, TNFRSF10B, TNFRSF10C, TNFRSF10D, FAS, FASN, TRBV20OR9-2, TRA, TRB, TRD, TRG, TNF, CASP1, CASP2, CASP4, CASP5, CASP6, CASP8, CASP9, CASP10, CASP12, CASP14, CASP3, CASP7

Caption: Molecular mechanisms of non-APAP liver injury. Low-magnitude toxic, metabolic, and pathogenic stress can be compensated for by molecular adaptive responses (listed in text) and the capacity of the liver to regenerate. However, when injury passes a certain threshold, the liver fails to adapt, and its compensatory mechanisms fall short, leading to cell death. The type of cell death signal and the signaling pathways that are activated dictate the cell death subroutine. While multiple cell death pathways exist, apoptosis, pyroptosis, MPT-driven necrosis, and necroptosis are the best studied. Apoptosis is the dominant cell death pathway in the liver, except in the case of APAP, which is clearly MPT-driven necrosis. While theoretically possible, to date no conclusive evidence for other cell death subroutines has been presented in hepatocytes. Abbreviations: APAP, acetaminophen; ARE, antioxidant response elements; Caspase, cysteine-dependent aspartate-directed proteases; ER, endoplasmic reticulum; GSH, glutathione; KEAP, Kelch-like ECH-associated protein; MOMP, mitochondrial outer membrane pore opening; MPT, mitochondrial permeability transition; NRF2, NF-E2–related factor 2; ROS, reactive oxygen species; TCR, T-cell receptor; UPR, unfolded protein response.
Paper: Future directions in acute liver failure. R. Todd Stravitz, et al. Hepatology. 2023 Oct;78(4):1266-1289. PMC10521792, F4
Pathway figure: Future directions in acute liver failure
